Caption: Proposed degradation pathway of glyphosate by electro-oxidation on Ti4O7 Magneli phase
Paper: Degradation of Glyphosate in Water by Electro-Oxidation on Magneli Phase: Application to a Nanofiltration Concentrate. Wiyao Maturin Awesso, et al. Molecules. 2025 Aug;30(15). PMC12348774, F9
Pathway figure: Degradation of Glyphosate in Water by Electro-Oxidation on Magneli Phase: Application to a Nanofiltration Concentrate
